Reaction: 16-Epivellosimine <-> Vellosimine (SABIO-RK)
Pathways: Biosynthesis of secondary metabolites; Indole alkaloid biosynthesis
KEGG Reaction: R05826